Organism: Bos taurus
Type: enzyme
General function: Involved in calcium ion binding
Specific function: Receptor potentially involved in both adhesion and signaling processes early after leukocyte activation. Plays an essential role in leukocyte migration (By similarity).

Associated metabolites:
Calcium; Chondroitin sulfate; Chondroitin; Sulfate

Protein: CD97 antigen (gene CD97, UniProt Q8SQA4, BMDBP01353)